Ortholog: protein AMBP
KEGG ortholog K23620
Symbol: AMBP

Functional classification
  KEGG Orthology (KO) > Brite Hierarchies > Protein families: metabolism > Peptidases and inhibitors
  Peptidases and inhibitors > Peptidase inhibitors > Family I2: Kunitz - BPTI family

Genes in model organisms
  Homo sapiens (human): AMBP
  Mus musculus (house mouse): Ambp
  Rattus norvegicus (rat): Ambp
  Danio rerio (zebrafish): ambp

Cross-references
  GO: 0004867 0019855 0019862 0046904

References
  Traboni C and Cortese R. Sequence of a full length cDNA coding for human protein HC (alpha 1 microglobulin). Nucleic Acids Res 14:6340 (1986) PMID:2428011
